Reaction catalysed:
- (25R)-3alpha,7alpha,12alpha-trihydroxy-5beta-cholestan-26-oyl-CoA + A + H2O = (24R,25R)-3alpha,7alpha,12alpha,24-tetrahydroxy-5beta-cholestan-26-oyl-CoA + AH2
Rhea reactions: (25R)-3alpha,7alpha,12alpha-trihydroxy-5beta-cholestan-26-oyl-CoA + A + H2O = (24R,25R)-3alpha,7alpha,12alpha,24-tetrahydroxy-5beta-cholestan-26-oyl-CoA + AH2 (RHEA:15733)

This is EC 1.17.99.3, 3alpha,7alpha,12alpha-trihydroxy-5beta-cholestanoyl-CoA 24-hydroxylase.
Other names: 3alpha,7alpha,12alpha-trihydroxy-5beta-cholestan-26-oate 24-hydroxylase; 3alpha,7alpha,12alpha-trihydroxy-5beta-cholestanoyl-CoA oxidase; THCA-CoA oxidase; THC-CoA oxidase; trihydroxycoprostanoyl-CoA oxidase
Class: Oxidoreductases (EC 1.-.-.-) > Acting on CH or CH2 groups (EC 1.17.-.-) > With other acceptors (EC 1.17.99.-)
Comments:
- Requires ATP.
- The reaction in mammals possibly involves dehydrogenation to give a 24(25)-double bond followed by hydration.
- However, in amphibians such as the Oriental fire-bellied toad (Bombina orientalis), it is probable that the product is formed via direct hydroxylation of the saturated side chain of (25R)-3alpha,7alpha,12alpha-trihydroxy-5beta-cholestan-26-oate and not via hydration of a 24(25) double bond.
- In microsomes, the free acid is preferred to the coenzyme A ester, whereas in mitochondria, the coenzyme A ester is preferred to the free-acid form of the substrate.
